4-(beta-D-Glucosyloxy)benzoate (cpd02476) in ModelSEED biochemistry

formula C13H15O8, charge -1, mass 299.0; SMILES O=C([O-])c1ccc(O[C@@H]2O[C@H](CO)[C@@H](O)[C@H](O)[C@H]2O)cc1; InChIKey XSSDYIMYZONMBL-BZNQNGANSA-M

Synonyms: 4-(beta-D-glucopyranosyloxy)benzoate; 4-Hydroxybenzoate-O-glucoside

KEGG C03993; MetaCyc CPD-453; ChEBI 11935

Formed in:
- UDP-glucose + 4-Hydroxybenzoate => UDP + H+ + 4-(beta-D-Glucosyloxy)benzoate (rxn00967, EC 2.4.1.194)
- D-Glucose + 4-Hydroxybenzoate => H2O + 4-(beta-D-Glucosyloxy)benzoate (rxn15907, EC 3.2.1.-)
- 4-Hydroxybenzoate + beta-D-Glucose => H2O + 4-(beta-D-Glucosyloxy)benzoate (rxn15908, EC 3.2.1.-)
- 4-Hydroxybenzoate + alpha-D-Glucose => H2O + 4-(beta-D-Glucosyloxy)benzoate (rxn15909, EC 3.2.1.-)
- 4-Hydroxybenzoate + UDP-GLUCOSE => UDP + H+ + 4-(beta-D-Glucosyloxy)benzoate (rxn17553, EC 2.4.1.194)